Organism: Pseudomonas syringae pv. syringae (strain B728a)

Sub-pathway: UDP-4-deoxy-4-formamido-beta-L-arabinose from UDP-alpha-D-glucuronate
Step 1 of 3: Bifunctional polymyxin resistance protein ArnA, gene arnA (Psyr_2691), UniProt Q4ZSZ2, EC 2.1.2.13, 1.1.1.305
  UDP-alpha-D-glucuronate + NAD(+) = UDP-beta-L-threo-pentopyranos-4-ulose + CO2 + NADH [RHEA:24702]
  UDP-4-amino-4-deoxy-beta-L-arabinose + (6R)-10-formyltetrahydrofolate = UDP-4-deoxy-4-formamido-beta-L-arabinose + (6S)-5,6,7,8-tetrahydrofolate + H(+) [RHEA:24706]
  Function: Bifunctional enzyme that catalyzes the oxidative decarboxylation of UDP-glucuronic acid (UDP-GlcUA) to UDP-4-keto-arabinose (UDP-Ara4O) and the addition of a formyl group to UDP-4-amino-4-deoxy-L-arabinose (UDP-L-Ara4N) to form UDP-L-4-formamido-arabinose (UDP-L-Ara4FN). The modified arabinose is attached to lipid A and is required for resistance to polymyxin and cationic antimicrobial peptides.
  Evidence for the pathway: by sequence model
Step 2 of 3: UDP-4-amino-4-deoxy-L-arabinose--oxoglutarate aminotransferase, gene arnB (Psyr_2689), UniProt Q4ZSZ4, EC 2.6.1.87
  UDP-4-amino-4-deoxy-beta-L-arabinose + 2-oxoglutarate = UDP-beta-L-threo-pentopyranos-4-ulose + L-glutamate [RHEA:24710]
  Cofactors: pyridoxal 5'-phosphate
  Evidence for the pathway: by sequence model
Step 3 of 3: Bifunctional polymyxin resistance protein ArnA, gene arnA (Psyr_2691), UniProt Q4ZSZ2, EC 2.1.2.13, 1.1.1.305
  UDP-alpha-D-glucuronate + NAD(+) = UDP-beta-L-threo-pentopyranos-4-ulose + CO2 + NADH [RHEA:24702]
  UDP-4-amino-4-deoxy-beta-L-arabinose + (6R)-10-formyltetrahydrofolate = UDP-4-deoxy-4-formamido-beta-L-arabinose + (6S)-5,6,7,8-tetrahydrofolate + H(+) [RHEA:24706]
  Function: Bifunctional enzyme that catalyzes the oxidative decarboxylation of UDP-glucuronic acid (UDP-GlcUA) to UDP-4-keto-arabinose (UDP-Ara4O) and the addition of a formyl group to UDP-4-amino-4-deoxy-L-arabinose (UDP-L-Ara4N) to form UDP-L-4-formamido-arabinose (UDP-L-Ara4FN). The modified arabinose is attached to lipid A and is required for resistance to polymyxin and cationic antimicrobial peptides.
  Evidence for the pathway: by sequence model

Pathway: UDP-4-deoxy-4-formamido-beta-L-arabinose biosynthesis (nucleotide-sugar biosynthesis) in Pseudomonas syringae pv. syringae (strain B728a).
